Protein: SIRT7 (sirtuin 7)
Species: Homo sapiens
Database: PhosphoSitePlus regulatory sites
Protein type: DEACETYLASE; Deacetylase; EC 3.5.1.-; Nucleolus
UniProt: Q9NRC8

Modified sites with a known effect (1):
- T153 phosphorylation: TLTHMSItRLHEQKL | domain SIR2 | function: activity, induced; protein degradation; molecular association, regulation; intracellular localization | process: transcription, inhibited | protein binding: REG3G (induced) | note: inhibits rDNA transcription, saves energy to maintain cell survival | PMID 27511885; 28582407
